MNXR110460: R06689

Reaction: daunorubicin (MNXM734767) = (13S)-13-dihydrodaunorubicin (MNXM738764)
Not balanced or not checked.

The same reaction in each source database:
- KEGG R06694: Daunorubicin <=> (13S)-13-Dihydrodaunorubicin
- ModelSEED rxn04521 (R06689): 13-Dihydrodaunorubicin = 2 H+ + Daunomycin
- ModelSEED rxn04526 (R06694): 2 H+ + Daunomycin = (13S)-13-Dihydrodaunorubicin
